Schematic presentation of JNK signaling pathway in myocardial ischemia/reperfusion injury
c-Jun N-Terminal Kinases (JNKs) in Myocardial and Cerebral Ischemia/Reperfusion Injury. Maria Shvedova, et al. Front Pharmacol. 2018;9:715. PMC6041399, F2

Schematic presentation of JNK signaling pathway in myocardial ischemia/reperfusion injury. ROS generation after ischemia/reperfusion leads to oxidation of SH groups in thioredoxin and its dissociation from the complex with ASK1. Antioxidant enzymes (SOD and catalase) and small molecules with free radical scavenging capacity (for example, salvianolic acid A) could attenuate the oxidative stress. JNK inhibitors SP600125, AS601245, and SR-3306 block activity of phosphorylated JNK. Small molecule inhibitor SU3327 blocks the process of spontaneous folding of polypeptide chain in the JNK-binding domain of JIP that also attenuates the JNK activation. Tat-SabKIM1, a retro-inverso peptide blocks interaction of JNK with mitochondria (not shown). Other stimulus and effects in the figure are listed in the text. SOD, superoxide dismutase; Trx, thioredoxin; ASK1, apoptosis signal-regulated kinase 1; JNK, c-Jun-terminal kinase; p-JNK, phosphorylated JNK; JIP-1, JNK-interacting protein; DUSP1, dual specificity protein phosphatase; MpostC, morphine postconditioning; TRAF3IP2, TRAF3 interacting protein 2.

Possible Homo sapiens genes, matched automatically to the figure's text: FOS, IKBKG, NFKB1, MAPK10, SOD2, IKBKB, SOD3, FOSB, FOSL2, SOD1, MAPK8, JUND, FOSL1, TRAF3IP2, RELB, CHUK, REL, MAP3K5, MAPK9, NFKB2, TXN, RELA, JUNB, MAPK8IP1, JUN
